MNXR100718: Hydroxysteroid (17-beta) dehydrogenase 4

Reaction: 3alpha,7alpha,12alpha,26-Tetrahydroxy-5beta-cholestane + NADP(+) + 2 H2O = (24R,25R)-3alpha,7alpha,24-trihydroxy-5beta-cholestan-26-oyl-CoA + O2 + NADPH
Not balanced or not checked.
Compounds:
- 3alpha,7alpha,12alpha,26-Tetrahydroxy-5beta-cholestane (MNXM1104148; biggM:dhocholoylcoa)
- NADP(+) (MNXM5; chebi:58349), C21H25N7O17P3, charge -3, SMILES NC(=O)C1=CC=C[N+]([C@@H]2O[C@H](COP(=O)([O-])OP(=O)([O-])OC[C@H]3O[C@@H](N4C=NC5=C4N=CN=C5N)[C@H](OP(=O)([O-])[O-])[C@@H]3O)[C@@H](O)[C@H]2O)=C1
- H2O (WATER; mnx:WATER), H2O, charge 0, SMILES [H]O[H]
- (24R,25R)-3alpha,7alpha,24-trihydroxy-5beta-cholestan-26-oyl-CoA (MNXM1104176; chebi:87702), C48H76N7O20P3S, charge -4, SMILES C[C@H](CC[C@@H](O)[C@@H](C)C(=O)SCCNC(=O)CCNC(=O)[C@H](O)C(C)(C)COP(=O)([O-])OP(=O)([O-])OC[C@H]1O[C@@H](N2C=NC3=C2N=CN=C3N)[C@H](O)[C@@H]1OP(=O)([O-])[O-])[C@H]1CC[C@H]2[C@@H]3[C@H](O)C[C@@H]4C[C@H](O)CC[C@]4(C)[C@H]3CC[C@]12C
- O2 (MNXM735438; chebi:15379), O2, charge 0, SMILES O=O
- NADPH (MNXM738702; chebi:57783), C21H26N7O17P3, charge -4, SMILES NC(=O)C1=CN([C@@H]2O[C@H](COP(=O)([O-])OP(=O)([O-])OC[C@H]3O[C@@H](N4C=NC5=C4N=CN=C5N)[C@H](OP(=O)([O-])[O-])[C@@H]3O)[C@@H](O)[C@H]2O)C=CC1

The same reaction in each source database:
- BiGG HSD17B42x (Hydroxysteroid (17-beta) dehydrogenase 4): 2 H2O H2O + Nicotinamide adenine dinucleotide phosphate + 3alpha,7alpha,12alpha,26-Tetrahydroxy-5beta-cholestane = H+ + Nicotinamide adenine dinucleotide phosphate - reduced + O2 O2 + 3alpha,7alpha,24-Trihydroxy-5beta-cholestanoyl-CoA
